MNXR159267: 2-lysophosphatidylcholine O-acyl transferase (16:1(9Z)/14:0)

Reaction: 1-16:1(9Z)-2-lysophosphatidylcholine + tetradecanoyl-CoA = Phosphatidylcholine(16:1(9Z)/14:0) + CoA
Not balanced or not checked.
Compounds:
- 1-16:1(9Z)-2-lysophosphatidylcholine (MNXM1091650; biggM:1agpc161)
- tetradecanoyl-CoA (MNXM1104283; chebi:57385), C35H58N7O17P3S, charge -4, SMILES CCCCCCCCCCCCCC(=O)SCCNC(=O)CCNC(=O)[C@H](O)C(C)(C)COP(=O)([O-])OP(=O)([O-])OC[C@H]1O[C@@H](N2C=NC3=C2N=CN=C3N)[C@H](O)[C@@H]1OP(=O)([O-])[O-]
- Phosphatidylcholine(16:1(9Z)/14:0) (MNXM1093733; biggM:pc1619Z140)
- CoA (MNXM727276; chebi:57287), C21H32N7O16P3S, charge -4, SMILES CC(C)(COP(=O)([O-])OP(=O)([O-])OC[C@H]1O[C@@H](N2C=NC3=C2N=CN=C3N)[C@H](O)[C@@H]1OP(=O)([O-])[O-])[C@@H](O)C(=O)NCCC(=O)NCCS

The same reaction in each source database:
- BiGG LPCAT_HDE_MYRS_sn2_c (2-lysophosphatidylcholine O-acyl transferase (16:1(9Z)/14:0)): Coenzyme A + Phosphatidylcholine(16:1(9Z)/14:0) = Tetradecanoyl-CoA (n-C14:0CoA) + 1-16:1(9Z)-2-lysophosphatidylcholine
